Ligand: AT4G19410
Organism: Arabidopsis thaliana

Receptors in cell-cell communication lists:
AT1G18280: listed by PlantPhoneDB; from STRING
FLR1 (Leucine-rich repeat protein FLOR 1): listed by PlantPhoneDB; from plant.MAP